Pathway figure: Activation of the cGAS-STING pathway by viruses
Paper: Roles of the cGAS-STING signaling pathway in viral latency. Qirou Wu, et al. J Virol. 2026 Apr;100(4). PMC13098271, F1
Text mining of the figure suggests these Homo sapiens genes: CGAS, IRF3, TBK1

Caption: Activation of the cGAS-STING pathway by viruses. During viral infection, PAMPs, including dsDNA, ssDNA, and DNA-RNA hybrids, or DAMPs, such as mitochondrial or nuclear dsDNA released upon stress and virus-induced centromeric DNA amplification, are sensed by cGAS. cGAS catalyzes the synthesis of 2′3′-cGAMP, which binds the ER adaptor protein STING. Following cGAMP binding and conformational activation, STING traffics from the ER to the Golgi via COPII vesicles for downstream signal propagation. Canonically, TBK1-mediated phosphorylation of STING recruits IRF3, leading to IRF3 phosphorylation, dimerization, and nuclear translocation. Together with NF-kB activation, STING drives transcription of IFN and pro-inflammatory cytokines. In addition, non-canonical signalosomes regulate translation, autophagy, and cell-cycle arrest, collectively determining whether infected cells survive or are eliminated
